Relations of Homo sapiens H4C11 in PhosphoSitePlus, through Pathway Commons

H4C11 has its phosphorylation controlled by PAK2 [PMID 16674116, 16807684, 17494752, 18212344, 18669648, 19690332 and 35 more]; TNK2 [PMID 17360941, 18083107, 19764811, 20068231, 20164059, 20833797 and 16 more]; TRPM6 [PMID 17644761, 28784805, 30270107].